Diminished survival of naive B lymphocytes leads to Diminished proliferation of activated B lymphocytes
Key event relationship 3703, AOP-Wiki
Upstream event: Diminished survival of naive B lymphocytes
Downstream event: Diminished proliferation of activated B lymphocytes

Part of:
- PPARgamma activation leads to a diminished vaccine response (AOP 618)